Organism: Synechococcus elongatus (strain ATCC 33912 / PCC 7942 / FACHB-805) (Anacystis nidulans R2)

Sub-pathway: CoA from (R)-pantothenate
Step 1 of 5: Type III pantothenate kinase, gene coaX (Synpcc7942_1808), UniProt Q31M81, EC 2.7.1.33
  (R)-pantothenate + ATP = (R)-4'-phosphopantothenate + ADP + H(+) [RHEA:16373]
  Cofactors: NH4(+), K(+)
  Location: Cytoplasm
  Function: Catalyzes the phosphorylation of pantothenate (Pan), the first step in CoA biosynthesis.
  Evidence for the pathway: by sequence model
Step 4 of 5: Phosphopantetheine adenylyltransferase, gene coaD (Synpcc7942_2007), UniProt Q55235, EC 2.7.7.3
  (R)-4'-phosphopantetheine + ATP + H(+) = 3'-dephospho-CoA + diphosphate [RHEA:19801]
  Cofactors: Mg(2+)
  Location: Cytoplasm
  Function: Reversibly transfers an adenylyl group from ATP to 4'-phosphopantetheine, yielding dephospho-CoA (dPCoA) and pyrophosphate.
  Evidence for the pathway: by sequence model
Step 5 of 5: Dephospho-CoA kinase, gene coaE (Synpcc7942_0273), UniProt Q31RL4, EC 2.7.1.24
  3'-dephospho-CoA + ATP = ADP + CoA + H(+) [RHEA:18245]
  Location: Cytoplasm
  Function: Catalyzes the phosphorylation of the 3'-hydroxyl group of dephosphocoenzyme A to form coenzyme A.
  Evidence for the pathway: by sequence model

Pathway: coenzyme A biosynthesis (cofactor biosynthesis) in Synechococcus elongatus (strain ATCC 33912 / PCC 7942 / FACHB-805) (Anacystis nidulans R2).
